MNXR184775: reaction in the MetaNetX namespace

Reaction: S-adenosyl-L-homocysteine (MNXM1102167) + H(+) (MNXM1) + NN-Dimethyl-Ornithine-Lipid (MNXM744260) = S-adenosyl-L-methionine (MNXM1363767) + N-Methyl-Ornithine-Lipid (MNXM744170)
Mass and charge balanced.
Compounds:
- S-adenosyl-L-homocysteine (MNXM1102167; chebi:57856), C14H20N6O5S, charge 0, SMILES NC1=NC=NC2=C1N=CN2[C@@H]1O[C@H](CSCC[C@H]([NH3+])C(=O)[O-])[C@@H](O)[C@H]1O
- H(+) (MNXM1; mnx:PROTON), H, charge 1, SMILES [H+]
- NN-Dimethyl-Ornithine-Lipid (MNXM744260; seedM:cpd36575), C13H22N2O5*2, charge 0, SMILES [*]CC(=O)O[C@H](C[*])CC(=O)N[C@@H](CCC[NH+](C)C)C(=O)[O-]
- S-adenosyl-L-methionine (MNXM1363767; chebi:59789), C15H23N6O5S, charge 1, SMILES C[S+](CC[C@H]([NH3+])C(=O)[O-])C[C@H]1O[C@@H](N2C=NC3=C2N=CN=C3N)[C@H](O)[C@@H]1O
- N-Methyl-Ornithine-Lipid (MNXM744170; seedM:cpd36116), C12H20N2O5*2, charge 0, SMILES [*]CC(=O)O[C@H](C[*])CC(=O)N[C@@H](CCC[NH2+]C)C(=O)[O-]

The same reaction in each source database:
- ModelSEED rxn42736: S-Adenosyl-L-methionine + N-Methyl-Ornithine-Lipid = S-Adenosyl-homocysteine + H+ + NN-Dimethyl-Ornithine-Lipid
